Negative feedback loops at the core of transcriptional oscillators
Dynamic reprogramming of chromatin: paradigmatic palimpsests and HES factors. Kurtulus Kok, et al. Front Genet. 2015;6:29. PMC4322839, F1

Negative feedback loops at the core of transcriptional oscillators. (A) Diagram of a simple negative feedback loop for oscillatory behavior. An activator “A” increases activity of a repressor “R,” which in turn decreases activity of the activator. (B) Major factors driving daily oscillations of the circadian clock, whereby CLOCK/BMAL1 drive expression of the inhibitory factors CRY/PER. (C) Stress and DNA damage activation of the p53 pathway, whereby 5–9 h. ultradian oscillations in p53 activity drive expression of p53 inhibitor MDM2. (D) Hes1 expression is driven by Notch signaling and feedback inhibited by Hes1, with an oscillation of ∼2–3 h.

Automatic matches of the figure's words to Homo sapiens gene names (unchecked): BMAL1, CLOCK, MDM2, HES1
